Agonism, Estrogen receptor leads to Impaired development of, Reproductive organs
Key event relationship 127, AOP-Wiki
Upstream event: Agonism, Estrogen receptor
Downstream event: Impaired development of, Reproductive organs

Part of:
- Estrogen receptor agonism leading to reproductive dysfunction (AOP 29)